Reaction: AH2 + betaine aldehyde = A + choline
Not balanced or not checked.
Compounds:
- AH2 (MNXM1105763; chebi:17499), H4*, charge 0, SMILES [H][*]([H])([H])[H]
- betaine aldehyde (MNXM457; chebi:15710), C5H12NO, charge 1, SMILES C[N+](C)(C)CC=O
- A (MNXM35; chebi:13193), H4*, charge 0, SMILES [H][*]([H])([H])[H]
- choline (MNXM90; chebi:15354), C5H14NO, charge 1, SMILES C[N+](C)(C)CCO

The same reaction in each source database:
- Rhea: choline + A = betaine aldehyde + AH2

Names: choline dehydrogenase
EC numbers: 1.1.99.1 (choline dehydrogenase)
Source identifiers: Rhea 17433
MetaNetX MNXR189408
